# Cyanidin 3-rutinoside 5-glucoside chloride
KEGG compound C04787

## Properties
* Formula: C33H41O20. Cl
* Exact mass: 792.1880
* Mol weight: 793.12

## Comment
* Cyanidin 3-rutinoside 5-glucoside

## Cross-references
* CAS: 62024-14-0
* PubChem: 7350
* ChEBI: 166641
* KNApSAcK: C00006675
* NIKKAJI: J2.753.621B
